reck (ZFIN:ZDB-GENE-070117-37)
Organism: Danio rerio
Type: Gene Ontology causal activity model

Annotated activities:
- reck acts causally upstream of or within Wnt signaling pathway [PMID 26051822]
- reck acts causally upstream of or within regulation of cell cycle [PMID 29805750]
- reck acts causally upstream of or within sprouting angiogenesis [PMID 26051822]
- reck acts causally upstream of or within dorsal root ganglion development [PMID 26051822]
- reck acts causally upstream of or within regulation of cell migration involved in sprouting angiogenesis [PMID 26657775]
- reck acts causally upstream of or within regulation of canonical Wnt signaling pathway [PMID 26657775]
- reck acts causally upstream of or within vasculature development [PMID 26051822]